BioModels MODEL7743576806: Radulescu2008 - NF-κB hierarchy ℳ(16,34,46)

Publication: PMID 18854041

Radulescu2008 - NF-κB hierarchy ℳ(16,34,46)
This is a model of NF-κB pathway functioning from hierarchy of models of decreasing complexity, created to demonstrate application of model reduction methods proposed in the associated publication.
The name of the model M(x,y,z) should be deciphered as following:
x: number of species
y: number of reactions
z: number of parameters
Simulation protocol: the model can be simulated in CellDesigner directly, or in any simulator supporting events. The simulation period should be set up in 40 hours (t=144000 sec). The 'signal' event applies signal to the pathway at the moment t=20 hours=72000 sec.
This model is described in the article:
Robust simplifications of multiscale biochemical networks.
Radulescu O, Gorban AN, Zinovyev A, Lilienbaum A.
BMC Syst Biol 2008 Oct; 2(1):86
Abstract:
BACKGROUND: Cellular processes such as metabolism, decision making in development and differentiation, signalling, etc., can be modeled as large networks of biochemical reactions. In order to understand the functioning of these systems, there is a strong need for general model reduction techniques allowing to simplify models without loosing their main properties. In systems biology we also need to compare models or to couple them as parts of larger models. In these situations reduction to a common level of complexity is needed.
RESULTS: We propose a systematic treatment of model reduction of multiscale biochemical networks. First, we consider linear kinetic models, which appear as "pseudo-monomolecular" subsystems of multiscale nonlinear reaction networks. For such linear models, we propose a reduction algorithm which is based on a generalized theory of the limiting step that we have developed in 1. Second, for non-linear systems we develop an algorithm based on dominant solutions of quasi-stationarity equations. For oscillating systems, quasi-stationarity and averaging are combined to eliminate time scales much faster and much slower than the period of the oscillations. In all cases, we obtain robust simplifications and also identify the critical parameters of the model. The methods are demonstrated for simple examples and for a more complex model of NF-kappaB pathway.
CONCLUSION: Our approach allows critical parameter identification and produces hierarchies of models. Hierarchical modeling is important in "middle-out" approaches when there is need to zoom in and out several levels of complexity. Critical parameter identification is an important issue in systems biology with potential applications to biological control and therapeutics. Our approach also deals naturally with the presence of multiple time scales, which is a general property of systems biology models.

Compartments: default; nucleus

Species
- IkB_alpha [nucleus]: symbol s93; protein; initial 0
- csa17_degraded [nucleus]: symbol s108; degraded; initial 0; fixed
- sa438_degraded [default]: symbol s111; degraded; initial 0; fixed
- p50 [default]: symbol s114; protein; initial 0
- p65 [default]: symbol s119; protein; initial 0
- sa9_degraded [default]: symbol s120; degraded; initial 0; fixed
- sa13_degraded [default]: symbol s122; degraded; initial 0; fixed
- IkB_alpha [default]: symbol s123; protein; initial 0
- sa12_degraded [default]: symbol s124; degraded; initial 0
- A20 [nucleus]: symbol s126; gene; initial 0
- mRNAA20 [default]: symbol s127; rna; initial 0
- A20 [default]: symbol s128; protein; initial 0
- sa444_degraded [default]: symbol s129; degraded; initial 0; fixed
- IKKi [default]: symbol s130; protein; initial 0
- sa19_degraded [default]: symbol s131; degraded; initial 0; fixed
- IKKa [default]: symbol s132; protein; initial 0
- IKKn [default]: symbol s133; protein; initial 0
- sa20_degraded [default]: symbol s134; degraded; initial 0; fixed
- IKK [nucleus]: symbol s150; gene; initial 0
- sa96_degraded [default]: symbol s153; degraded; initial 0; fixed
- sa97_degraded [default]: symbol s154; degraded; initial 0; fixed
- csa21_degraded [default]: symbol s156; degraded; initial 0; fixed
- csa18_degraded [default]: symbol s157; degraded; initial 0; fixed
- csa9_degraded [nucleus]: symbol s158; degraded; initial 0; fixed
- mRNAIKB_alpha [default]: symbol s178; rna; initial 0
- NFkB:IkB_alpha [default]: symbol s188; complex; initial 0
- NFkB:IKKa:Ikb_alpha [default]: symbol s189; complex; initial 0
- NFkB [default]: symbol s190; complex; initial 0
- IKKa:IKB_alpha [default]: symbol s191; complex; initial 0
- NFkB:IkB_alpha [nucleus]: symbol s192; complex; initial 0
- NFkB [nucleus]: symbol s195; complex; initial 0
- p65 [nucleus]: symbol s164; gene; initial 0; fixed
- p105 [nucleus]: symbol s216; gene; initial 0
- IKB_alpha [nucleus]: symbol s177; gene; initial 4.94066e-324

Reactions
1. re33: NFkB [nucleus] => csa17_degraded [nucleus]
   rate = k54 * s195
2. re34 (transcriptional activation): p105 [nucleus] => p50 [default]
   catalysts: NFkB [nucleus], IkB_alpha [nucleus]
   rate = (k39p1 * (s93 + k39p5) + k39p2 * (s195 + k39p5)) / ((s93 + k39p5) * (s195 + k39p5) + k39p3 * (s93 + k39p5) + k39p4 * (s195 + k39p5))
3. re39: p50 [default] => sa438_degraded [default]
   rate = k40 * s114
4. re40 (transcriptional activation): p65 [nucleus] => p65 [default]
   rate = k45p
5. re42: p65 [default] => sa9_degraded [default]
   rate = k47 * s119
6. re44 (transcriptional activation): IKB_alpha [nucleus] => mRNAIKB_alpha [default]
   catalysts: IkB_alpha [nucleus], NFkB [nucleus]
   rate = (k26p1 * (s93 + k26p5) + k26p2 * (s195 + k26p5)) / ((s93 + k26p5) * (s195 + k26p5) + k26p3 * (s93 + k26p5) + k26p4 * (s195 + k26p5))
7. re45: mRNAIKB_alpha [default] => sa12_degraded [default]
   rate = k27 * s178
8. re46: IkB_alpha [default] => sa13_degraded [default]
   rate = k21 * s123
9. re47 (translational activation): mRNAIKB_alpha [default] => IkB_alpha [default] + mRNAIKB_alpha [default]
   rate = k22 * s178
10. re48 (transcriptional activation): A20 [nucleus] => mRNAA20 [default]
   catalyst: NFkB [nucleus]
   rate = k19 + k20 * s195
11. re49: IKKn [default] => IKKa [default] (active)
   rate = k1 * s133
12. re52: NFkB:IkB_alpha [default] => NFkB [default]
   rate = k12 * s188
13. re53: IKKn [default] => sa19_degraded [default]
   rate = k2 * s133
14. re56: IKKa [default] (active) => sa20_degraded [default]
   rate = k6 * s132
15. re57: IKKa:IKB_alpha [default] => IKKa [default] (active)
   rate = k8 * s191
16. re58 (heterodimer association): IKKa [default] (active) + NFkB:IkB_alpha [default] => NFkB:IKKa:Ikb_alpha [default]
   rate = k9 * s132 * s188
17. re59 (dissociation): NFkB:IKKa:Ikb_alpha [default] => NFkB [default] + IKKa [default] (active)
   rate = k10 * s189
18. re60: IKKi [default] => sa444_degraded [default]
   rate = k11 * s130
19. re61 (translational activation): mRNAA20 [default] => A20 [default] + mRNAA20 [default]
   rate = k16 * s127
20. re62 (heterodimer association): p50 [default] + p65 [default] => NFkB [default]
   rate = kf52 * s114 * s119 - kr52 * s190
21. re63: IKKa [default] (active) => IKKi [default]
   catalyst: A20 [default]
   rate = k5 * s132 + k4 * s132 * s128
22. re64 (transcriptional activation): IKK [nucleus] => IKKn [default]
   rate = k3
23. re65 (heterodimer association): IkB_alpha [default] + NFkB [default] => NFkB:IkB_alpha [default]
   rate = kf13 * s190 * s123 - kr13 * s188
24. re66 (heterodimer association): IkB_alpha [default] + IKKa [default] (active) => IKKa:IKB_alpha [default]
   rate = k7 * s132 * s123
25. re67 (transport): NFkB [default] => 5 NFkB [nucleus]
   rate = kf15 * s190 - kr15 * s195
26. re68 (transport): 5 NFkB:IkB_alpha [nucleus] => NFkB:IkB_alpha [default]
   rate = kf28 * s192 - kr28 * s188
27. re69 (heterodimer association): NFkB [nucleus] + IkB_alpha [nucleus] => NFkB:IkB_alpha [nucleus]
   rate = kf14 * s195 * s93 - kr14 * s192
28. re70: mRNAA20 [default] => sa96_degraded [default]
   rate = k17 * s127
29. re71: A20 [default] => sa97_degraded [default]
   rate = k18 * s128
30. re72 (transport): IkB_alpha [default] => 5 IkB_alpha [nucleus]
   rate = kf23 * s123 - kr23 * s93
31. re74: NFkB [default] => csa21_degraded [default]
   rate = k53 * s190
32. re75: NFkB:IkB_alpha [default] => csa18_degraded [default]
   rate = k71 * s188
33. re76: NFkB:IkB_alpha [nucleus] => csa9_degraded [nucleus]
   rate = k72 * s192

Parameters
k1 = 0; k2 = 0.000125; k3 = 1e-05; k4 = 0.1; k5 = 0.0015; k6 = 0.000125; k7 = 0.24; k8 = 0.1; k9 = 1.2; k10 = 0.1; k11 = 0.000125; k12 = 2e-05
kf13 = 0.5; kr13 = 0; kf14 = 0.5; kr14 = 0; kf15 = 0.0025; kr15 = 8e-05; k16 = 0.5; k17 = 0.0004; k18 = 0.0003; k20 = 5e-07; k19 = 0; k21 = 0.0001
k22 = 0.5; kf23 = 0.001; kr23 = 0.0005; k25 = 0; k27 = 0.0004; kf28 = 0.01; kr28 = 0; kf32 = 10; kr32 = 0.0001; k42 = 0.0005; k43 = 0.1; k33 = 0.0005
k34 = 0.1; k69 = 0.006; k70 = 0.06; k49 = 0.0005; k50 = 0.02; k61 = 0.06; k62 = 0.6; k35 = 0.01; k36 = 0.0041; k37 = 5e-05; k38 = 6e-05; k39 = 0.00013
k40 = 6.4e-05; kf41 = 10; kr41 = 0.0001; k44 = 0.016; k45 = 0.0053; k46 = 5e-05; k47 = 6.4e-05; kf48 = 10; kr48 = 0.0001; k51 = 0.025; kf52 = 0.003; kr52 = 0.001
k53 = 0.0002; k54 = 0.0002; kf55 = 0.62; kr55 = 0.00048; kf56 = 0.62; kr56 = 0.00048; kf57 = 18.4; kr57 = 0.055; kf58 = 18.4; kr58 = 0.055; kf59 = 0.0038; kr59 = 8e-13
kf60 = 0.0038; kr60 = 8e-13; kf63 = 0.62; kr63 = 0.00048; kf64 = 0.62; kr64 = 0.00048; kf65 = 18.4; kr65 = 0.055; kf66 = 18.4; kr66 = 0.055; kf67 = 0.0038; kr67 = 8e-13
kf68 = 0.0038; kr68 = 8e-13; k71 = 0.0002; k72 = 0.0002; P0 (concentration of promoters) = 6.66e-06; k45p (=k43*k45*P0 / k46) = 7.07e-05; k39p1 (=k36*k39*P0*k34*kf68/(k37*kf64*(k38+k39))) = 2.2925e-07; k39p2 (=k39*k36*kr66*k70*P0/(k37*kf66*(k38+k39))) = 6.7e-08; k39p3 (=kf68/kf64) = 0.0061; k39p4 (=kr66/kf66) = 0.003; k39p5 (dummy) = 1e-10; k26p1 (=P0*k50*k60/k56) = 8.172e-10
k26p2 (=P0*kr58*k62/kf58) = 1.1957e-08; k26p3 (=kf60/kf56) = 0.0061; k26p4 (=kr58/kf58) = 0.003; k26p5 (dummy) = 1e-10

Events
- signal: when s119 > 0.49, set k1 = 0.0025